Organism: Aquifex pyrophilus

Sub-pathway: riboflavin from 2-hydroxy-3-oxobutyl phosphate and 5-amino-6-(D-ribitylamino)uracil
Step 1 of 2: 6,7-dimethyl-8-ribityllumazine synthase, gene ribH, UniProt Q8GLK5, EC 2.5.1.78
  (2S)-2-hydroxy-3-oxobutyl phosphate + 5-amino-6-(D-ribitylamino)uracil = 6,7-dimethyl-8-(1-D-ribityl)lumazine + phosphate + 2 H2O + H(+) [RHEA:26152]
  Function: Catalyzes the formation of 6,7-dimethyl-8-ribityllumazine by condensation of 5-amino-6-(D-ribitylamino)uracil with 3,4-dihydroxy-2-butanone 4-phosphate. This is the penultimate step in the biosynthesis of riboflavin.
  Evidence for the pathway: by sequence model

Pathway: riboflavin biosynthesis (cofactor biosynthesis) in Aquifex pyrophilus.
